Possible Homo sapiens genes, matched automatically to the figure's text: JAK2, ABL1, STAT5A, STAT5B, STAT3, SOCS3

Caption: A thick arrow toward hematopoietic transcription factor PU.1 encoded by SPI1 gene is a novel pathway reported in this study. Signaling from ABL1 to STAT5A, STAT5B, or STAT3 (dotted arrow) leading to SOCS3 and PU.1 expression is suggested by this study but its generalization in leukemic patients requires further validation. A negative feedback loop from JAK2 to STAT proteins and to SOCS3, which inhibits JAK2, was previously established. Enhanced expression of PU.1 may be involved in MPN development via its transcriptional control of genes regulating cellular proliferation and differentiation.
Paper: JAK2 V617F-Dependent Upregulation of PU.1 Expression in the Peripheral Blood of Myeloproliferative Neoplasm Patients. Tamotsu Irino, et al. PLoS One. 2011;6(7):e22148. PMC3138766, F6
Pathway figure: JAK2 V617F-Dependent Upregulation of PU.1 Expression in the Peripheral Blood of Myeloproliferative Neoplasm Patients
